3-hydroxyisobutyryl-CoA hydrolase deficiency

Organism: Homo sapiens
Source: Reactome R-HSA-9916722

Parent pathway: Diseases of branched-chain amino acid catabolism

3-hydroxyisobutyryl-CoA hydrolase deficiency is an autosomal recessive inborn error of metabolism caused by mutations in HIBCH, a mitochondrial enzyme that catalyzes the fifth step of the valine catabolic pathway (Hawes et al, 1996; Brown et al, 1982; Loupatty et al, 2007). Like mutations in ECHS1, the enzyme that catalyzes the third step of valine metabolism, HIBCH mutations result in accumulation of toxic metabolic intermediates and manifest clinically with severe psychomotor and developmental delays, neurodegeneration and brain lesions, characteristic of a Leigh-like syndrome (Brown et al, 1982; Loupatty et al, 2007; Ferdinandusse et al, 2013; Peters et al, 2015; Reuter et al, 2014; D'Gama et al, 2020; reviewed in Rahman et al, 2023).
Evidence (PubMed): 25251209, 36813320, 26163321, 8824301, 17160907, 24299452, 7122152, 32022391

Steps:

(1) HIBCH mutants don't synthesize beta-hydroxyisobutyrate
The following mutations have been identified in patients presenting with Leigh-like disease, are annotated as pathogenic or likely pathogenic by ClinVar, and show decreased protein levels and/or activity in fibroblasts in vitro:
Y122C: Brown et al, 1982; Loutpatty et al, 2007;
C163F: D'Gama et al, 2020;
G317F: Ferdinandusse et al, 2014;
K377*: Reuter et al, 2014;
G345S: Peters et al, 2015.
Failed reaction: it does not take place, and no products form. Normal inputs: H2O + bHIB-CoA
Location: mitochondrial matrix
Defective catalyst: HIBCH mutants, lacking its normal 3-hydroxyisobutyryl-CoA hydrolase activity (active unit: HIBCH mutants) (EC 3.1.2.4)
Where:
  bHIB-CoA = (S)-3-hydroxyisobutyryl-CoA(4-)
  HIBCH mutants = any of Y122C HIBCH, C163SF HIBCH, G317E HIBCH, G345S HIBCH, K377* HIBCH
  G345S HIBCH: with L-serine residue at 345
Evidence (PubMed): 25251209, 26163321, 17160907, 24299452, 7122152, 32022391

Participating genes (1): HIBCH